Organism: Homo sapiens
Source: DisGeNet, disease

Members (5):
- CAT, KEAP1, MPO, NFE2L2, TP53

Category: Keratosis Blennorrhagica